# Glycine regulon

Organism: Vibrio shilonii AK1
Source: RegPrecise 3
Regulator type: RNA regulatory element
Size: 1 genes in 1 operons
Method: comparative genomics reconstruction; positions are relative to the first gene's start codon

Regulated operons:
- glyP. Element: GTTGAAGACTGCAGG... at -387 (score 23.8); TGGAGGAACCTCTGG... at -246 (score 71.7). Genes: glyP (VSAK1_25755): Sodium/glycine symporter GlyP.

Biological process: Glycine metabolism
Effector: Glycine
Regulator family: RF00504
Regulog: Glycine - Vibrionales
